Subunit: HCFC1
Organism: Homo sapiens

Complexes listed under this subunit:
- HCFC1 x4 [PDB; PDB:4go6]
- ASXL1-HCFC1-OGT complex: OGT, HCFC1, ASXL1 [CORUM; PMID 29556021]
- HCFC1-THAP11-ZNF143 complex: HCFC1, ZNF143, THAP11 [CORUM; PMID 26416877]
- HCF1-THAP11 complex: HCFC1, THAP11 [CORUM, hu.MAP2; PMID 22371484, 26416877]
- hMOF: MSL3B, HCFC1, MSL1, KANSL1, MSL3, KAT8, MSL2 [Compleat; PMID 16227571]
- SAGA-type complex: HCFC1, TADA2B, SUPT20H, SGF29, USP22 [Compleat; PMID 18838386]
- Kel1p/Kel2p complex: MYH8, HCFC1, KLHDC10, RABEPK, KLHDC9, KLHDC3, KLHL8, HCFC2 [Compleat; PMID 9786949]
- OGT, HCFC1 [PDB, hu.MAP; PDB:6ma5, PDB:6ma4, PDB:4n3a, PDB:4n39, PDB:6ma1, PDB:6ma2, PDB:4n3c, PDB:4n3b]
- Kel1p/Kel2p/Lte1p complex: MYH8, HCFC1, SOS2, KLHDC10, RABEPK, KLHDC9, KLHDC3, PLCE1, KLHL8, HCFC2 [Compleat; PMID 12234925]